Organism: Homo sapiens
EC: 2.7.7.14

Function:
Plays an important role in the biosynthesis of the phospholipid phosphatidylethanolamine. Catalyzes the formation of CDP-ethanolamine.

Reactions catalysed:
Lamivudine-triphosphate + O-Phosphoethanolamine => Lamivudine-diphosphate-ethanolamine + Pyrophosphate
Cytidine triphosphate + O-Phosphoethanolamine => Pyrophosphate + CDP-ethanolamine

Enzyme or complex: Ethanolamine-phosphate cytidylyltransferase (PCYT2, UniProt Q99447)